Identification of two lipid phosphatases that regulate sphingosine-1-phosphate cellular uptake and recycling
Identification of two lipid phosphatases that regulate sphingosine-1-phosphate cellular uptake and recycling. Mari Kono, et al. J Lipid Res. 2022 Jun;63(6):100225. PMC9213771, F7

Proposed pathway for S1P cellular uptake and incorporation into the sphingolipid synthesis pathway. Plasma membrane–resident PLPP3 dephosphorylates exogenous S1P to sphingosine, which enters cells by a flip-flop mechanism and is phosphorylated to S1P by SPHKs 1 and 2. Intracellular S1P serves as a branch-point substrate for ER-resident SGPP1 and SGPL1. SGPP1 dephosphorylates S1P to sphingosine, which is utilized for ceramide synthesis (CERS2) and sequential modifications for glycosphingolipid production. SGPL1 irreversibly degrades S1P to hexadecenal and phosphoethanolamine, allowing exit of the substrate from the sphingolipid synthesis pathway. These enzymes work in concert to drive an S1P dephosphorylation-phosphorylation-dephosphorylation/degradation cycle. In the absence of sphingosine kinases, sphingosine may bypass the cycle and directly serve as a CERS2 substrate (dashed line), thereby being excluded from the SGPL1-mediated degradation pathway. UGCG, B4GALT5, and A4GALT are Golgi core glycosphingolipid synthesis enzymes for synthesis of Gb3. LAPTM4A, TM9SF2, SLC35A2, TMEM165, and GOLPH3 are positive regulators of Gb3 synthesis in the Golgi. AHR is a transcriptional activator of genes involved in glycosphingolipid synthesis. Deg, degradation; Dephos, dephosphorylation; Gb3, globotriaosylceramide; Phos, phosphorylation; PM, plasma membrane; Sph, sphingosine; S1P, sphingosine-1-phosphate

Possible Homo sapiens genes, matched automatically to the figure's text: LAPTM4A, TM9SF2, SLC35A2, TMEM165, GOLPH3, UGCG, A4GALT, B4GALT5, CERS2, SGPP1, SGPL1, AHR, PLPP3, SPHK1
